Ortholog: glutamate receptor ionotropic, NMDA 2B
KEGG ortholog K05210
Symbol: GRIN2B

Pathways:
  Ras signaling pathway (map04014)
  Rap1 signaling pathway (map04015)
  Calcium signaling pathway (map04020)
  cAMP signaling pathway (map04024)
  Neuroactive ligand-receptor interaction (map04080)
  Neuroactive ligand signaling (map04082)
  Circadian entrainment (map04713)
  Long-term potentiation (map04720)
  Glutamatergic synapse (map04724)
  Dopaminergic synapse (map04728)
  map04900 (map04900)
  Alzheimer disease (map05010)
  Amyotrophic lateral sclerosis (map05014)
  Huntington disease (map05016)
  Spinocerebellar ataxia (map05017)
  Prion disease (map05020)
  Pathways of neurodegeneration - multiple diseases (map05022)
  Cocaine addiction (map05030)
  Amphetamine addiction (map05031)
  Nicotine addiction (map05033)
  Alcoholism (map05034)
  Systemic lupus erythematosus (map05322)

Diseases:
  Early infantile epileptic encephalopathy (H00606)
  Autosomal dominant intellectual developmental disorder (H00773)

Functional classification:
  KEGG Orthology (KO) > Brite Hierarchies > Protein families: signaling and cellular processes > Ion channels
  Ion channels > Ligand-gated channels > Glutamate (ionotropic)

Genes in model organisms:
  Homo sapiens (human): GRIN2B
  Mus musculus (house mouse): Grin2b
  Drosophila melanogaster (fruit fly): Nmdar2
  Caenorhabditis elegans (nematode): nmr-2
  Rattus norvegicus (rat): Grin2b
  Danio rerio (zebrafish): 100334883, grin2ba, grin2bb

Cross-references:
  GO: 0004972 0005234
  TC: 1.A.10.1.6

References:
  Sullivan JM et al. Identification of two cysteine residues that are required for redox modulation of the NMDA subtype of glutamate receptor. Neuron 13:929-36 (1994) PMID:7524561
